Type: protein
Organism: Homo sapiens

Curated causal relations that act on it:
[this protein] ([this protein]) up-regulates the activity of [this protein] by phosphorylation at Tyr277 (LGGARGRyVMGGPRP).
  Evidence (PMID 36334623; in vitro; done): We found a similar reduction in the levels of phosphorylation of Tyr277, which corresponds to the predicted major site of autophosphorylation within the activation loop of [this protein] (Fig. 3C).

14-3-3 (protein family: YWHAQ, YWHAB, SFN, YWHAG, YWHAE, YWHAZ, YWHAH) down-regulates the activity of [this protein] by binding.
  Evidence (PMID 34504101; Homo sapiens, A-549 cell): We also discover a MARK-mediated phosphorylation on [this protein] at S502 that promotes an interaction between [this protein] and 14-3-3, which sequesters [this protein] and inhibits its kinase activity.Phosphorylation of [this protein] at S502 within the proline rich domain is required for [this protein] binding to 14-3-3.MARKs mediate phosphorylation at S502 and 14-3-3 binding to [this protein], which restrains the movement of [this protein] into heavy membrane-associated clusters.

MARK1 (Serine/threonine-protein kinase MARK1) down-regulates the activity of [this protein] by phosphorylation at Ser502 (RMKGISRsLESVLSL).
  Evidence (PMID 34504101; Homo sapiens, A-549 cell): We also discover a MARK-mediated phosphorylation on [this protein] at S502 that promotes an interaction between [this protein] and 14-3-3, which sequesters [this protein] and inhibits its kinase activity.Phosphorylation of [this protein] at S502 within the proline rich domain is required for [this protein] binding to 14-3-3.MARKs mediate phosphorylation at S502 and 14-3-3 binding to [this protein], which restrains the movement of [this protein] into heavy membrane-associated clusters.

MARK2 (Serine/threonine-protein kinase MARK2) down-regulates the activity of [this protein] by phosphorylation at Ser502 (RMKGISRsLESVLSL).
  Evidence (PMID 34504101; Homo sapiens, A-549 cell): We also discover a MARK-mediated phosphorylation on [this protein] at S502 that promotes an interaction between [this protein] and 14-3-3, which sequesters [this protein] and inhibits its kinase activity.Phosphorylation of [this protein] at S502 within the proline rich domain is required for [this protein] binding to 14-3-3.MARKs mediate phosphorylation at S502 and 14-3-3 binding to [this protein], which restrains the movement of [this protein] into heavy membrane-associated clusters.

MARK3 (MAP/microtubule affinity-regulating kinase 3) down-regulates the activity of [this protein] by phosphorylation at Ser502 (RMKGISRsLESVLSL).
  Evidence (PMID 34504101; Homo sapiens, A-549 cell): We also discover a MARK-mediated phosphorylation on [this protein] at S502 that promotes an interaction between [this protein] and 14-3-3, which sequesters [this protein] and inhibits its kinase activity.Phosphorylation of [this protein] at S502 within the proline rich domain is required for [this protein] binding to 14-3-3.MARKs mediate phosphorylation at S502 and 14-3-3 binding to [this protein], which restrains the movement of [this protein] into heavy membrane-associated clusters.

MARK4 (MAP/microtubule affinity-regulating kinase 4) down-regulates the activity of [this protein] by phosphorylation at Ser502 (RMKGISRsLESVLSL).
  Evidence (PMID 34504101; Homo sapiens, A-549 cell): We also discover a MARK-mediated phosphorylation on [this protein] at S502 that promotes an interaction between [this protein] and 14-3-3, which sequesters [this protein] and inhibits its kinase activity.Phosphorylation of [this protein] at S502 within the proline rich domain is required for [this protein] binding to 14-3-3.MARKs mediate phosphorylation at S502 and 14-3-3 binding to [this protein], which restrains the movement of [this protein] into heavy membrane-associated clusters.

Regulated entity: TNK1
Identifier: Q13470
Protein name: Non-receptor tyrosine-protein kinase TNK1